Pathway: urea degradation
Organism: Mycolicibacterium gilvum (strain PYR-GCK) (Mycobacterium gilvum (strain PYR-GCK))

Class: Nitrogen metabolism

Sub-pathway: CO(2) and NH(3) from urea (urease route)
Step 1 of 1: Urease subunit gamma, gene ureA (Mflv_3354), UniProt A4TAD3, EC 3.5.1.5
  urea + 2 H2O + H(+) = hydrogencarbonate + 2 NH4(+) [RHEA:20557]
  Location: Cytoplasm
  Evidence for the pathway: by sequence model
